# Avanbulin (USAN/INN)
KEGG drug D11681

Properties:
- Formula: C20H17N7O2
- Exact mass: 387.1444
- Mol weight: 387.3947

Efficacy:
- Antineoplastic, Tubulin polymerization inhibitor

Pathways of the targets:
- Gap junction (hsa04540)

Classification:
- Target-based classification of drugs > Not elsewhere classified > Cellular process > Cytoskeleton > TUBB

Cross-references:
- CAS: 798577-91-0
- PubChem: 405226547
- ChEMBL: CHEMBL3422109
- PDB-CCD: 2RR[PDBj]
